# Rad54l2, RAD54 like 2 (S. cerevisiae) (Mus musculus)

Lipid-related gene in the LIPID MAPS Proteome Database (LMP004448). Gene ID 81000. UniProt Q99NG0.

Synonyms: Arip4; D130058C05; G630026H09Rik; Srisnf2l
Map Location: 9 F1 9
GO function: ATP binding (IEA); DNA binding (IEA); protein kinase binding (IPI); transcription cofactor activity (IDA)
GO process: regulation of RNA biosynthetic process (IDA)
GO component: nucleus (IDA)
Domains: Helicase superfamily 1/2, ATP-binding domain; Helicase, C-terminal; P-loop containing nucleoside triphosphate hydrolase; SNF2-related